MNXR103333: Benzoate 1 2 dioxygenase

Reaction: NADH (MNXM10) + H(+) (MNXM1) + 4-methylbenzoate (MNXM3331) + O2 (MNXM735438) = (1R,6S)-1,6-dihydroxy-4-methylcyclohexa-2,4-diene-1-carboxylate (MNXM3734) + NAD(+) (MNXM8)
Mass and charge balanced.
Compounds:
- NADH (MNXM10; chebi:57945), C21H27N7O14P2, charge -2, SMILES NC(=O)C1=CN([C@@H]2O[C@H](COP(=O)([O-])OP(=O)([O-])OC[C@H]3O[C@@H](N4C=NC5=C4N=CN=C5N)[C@H](O)[C@@H]3O)[C@@H](O)[C@H]2O)C=CC1
- H(+) (MNXM1; mnx:PROTON), H, charge 1, SMILES [H+]
- 4-methylbenzoate (MNXM3331; chebi:28856), C8H7O2, charge -1, SMILES CC1=CC=C(C(=O)[O-])C=C1
- O2 (MNXM735438; chebi:15379), O2, charge 0, SMILES O=O
- (1R,6S)-1,6-dihydroxy-4-methylcyclohexa-2,4-diene-1-carboxylate (MNXM3734; chebi:58768), C8H9O4, charge -1, SMILES CC1=C[C@H](O)[C@@](O)(C(=O)[O-])C=C1
- NAD(+) (MNXM8; chebi:57540), C21H26N7O14P2, charge -1, SMILES NC(=O)C1=CC=C[N+]([C@@H]2O[C@H](COP(=O)([O-])OP(=O)([O-])OC[C@H]3O[C@@H](N4C=NC5=C4N=CN=C5N)[C@H](O)[C@@H]3O)[C@@H](O)[C@H]2O)=C1
EC numbers: 1.14.12.-; 1.14.12.10 (benzoate 1,2-dioxygenase)

The same reaction in each source database:
- BiGG PTOLDOX (Benzoate 1 2 dioxygenase): Nicotinamide adenine dinucleotide + Cis-1,2-Dihydroxy-4-methylcyclohexa-3,5-diene-1-carboxylate = H+ + Nicotinamide adenine dinucleotide - reduced + O2 O2 + P-toluate
- KEGG R05290: Toluate + Oxygen + NADH + H+ <=> cis-1,2-Dihydroxy-4-methylcyclohexa-3,5-diene-1-carboxylate + NAD+
- ModelSEED rxn03602 (R05290): NADH + O2 + H+ + Toluate = NAD + 4-Methylcyclohexa-3,5-diene-1,2-cis-diol-1-carboxylic acid
